# Sonrotoclax (USAN/INN)
KEGG drug D12883

Properties:
Formula: C49H59N7O7S
Exact mass: 889.4197
Mol weight: 890.1005

Efficacy:
Antineoplastic, Bcl-2 inhibitor

Targets:
BCL2

Pathways of the targets:
Apoptosis (hsa04210)
Pathways in cancer (hsa05200)

Classification:
Target-based classification of drugs > Not elsewhere classified > Cellular process > Apoptosis > BCL2

Cross-references:
CAS: 2383086-06-2
PDB-CCD: 98I[PDBj]
